Taurocholic Acid
Rattus, Comparative Toxicogenomics Database, MeSH D013656

Interactions in context:
- ABCB11 protein affects the import of Taurocholic Acid (PMID 15901796)
- ABCB11 protein affects the transport of Taurocholic Acid (PMID 15297262)
- ABCB11 protein results in increased secretion of Taurocholic Acid (PMID 15209631)
- Atorvastatin inhibits the reaction [ABCB11 protein affects the import of Taurocholic Acid] (PMID 15901796)
- cerivastatin inhibits the reaction [ABCB11 protein affects the import of Taurocholic Acid] (PMID 15901796)
- Fluvastatin inhibits the reaction [ABCB11 protein affects the import of Taurocholic Acid] (PMID 15901796)
- pitavastatin inhibits the reaction [ABCB11 protein affects the import of Taurocholic Acid] (PMID 15901796)
- PKI 166 metabolite inhibits the reaction [ABCB11 protein affects the uptake of Taurocholic Acid] (PMID 15280219)
- Pravastatin inhibits the reaction [ABCB11 protein affects the import of Taurocholic Acid] (PMID 15901796)
- Rosuvastatin Calcium inhibits the reaction [ABCB11 protein affects the import of Taurocholic Acid] (PMID 15901796)
- simvastatin acid inhibits the reaction [ABCB11 protein affects the import of Taurocholic Acid] (PMID 15901796)
- SLC10A1 protein affects the transport of Taurocholic Acid (PMID 15297262)
- SLC10A2 protein results in increased uptake of Taurocholic Acid (PMID 15209631)
